2-(8-hydroxy-2-oxotridecyl)-6-oxopyran-4-olate (cpd32964) in ModelSEED biochemistry

formula C18H28O5, charge 0, mass 323.408; SMILES CCCCCC(O)CCCCCC(=O)Cc1cc(=O)cc(O)o1; InChIKey PHWCWGSYEMKULN-UHFFFAOYSA-N

MetaCyc CPD-17645

Formed in:
- NADP + 2-(2,8-dihydroxytridecyl)-6-oxopyran-4-olate <=> NADPH + H+ + 2-(8-hydroxy-2-oxotridecyl)-6-oxopyran-4-olate (rxn43125)
- 3 H+ + 3 Malonyl-CoA + 7-hydroxydodecanoyl-CoA <=> 4 CoA + 3 CO2 + 2-(8-hydroxy-2-oxotridecyl)-6-oxopyran-4-olate (rxn44956)